# hs1bp3, HCLS1 binding protein 3 (Danio rerio)

Lipid-related gene in the LIPID MAPS Proteome Database (LMP011968). Gene ID 553223. UniProt Q6DHB3.

Synonyms: si:ch1073-80i24.2
GO function: phosphatidylinositol binding (IEA)
Domains: Phox homologous domain